# CDC6 (cell division cycle 6)

Organism: Homo sapiens
Source: PhosphoSitePlus regulatory sites

Modified sites with a known effect (7):
- T37 phosphorylation: SDAKLEPtNVQTVTC | function: molecular association, regulation | process: cell cycle regulation | protein binding: CDK1 (induced) | PMID 21041660
- S54 phosphorylation: RVKALPLsPRKRLGD | function: protein stabilization; molecular association, regulation; intracellular localization | process: cell cycle regulation | protein binding: CDH1 (disrupted) | PMID 10339564; 14749377; 16153703; 22179839; 23129444; 24216307; 9889196
- S74 phosphorylation: TPHLPPCsPPKQGKK | function: protein stabilization; molecular association, regulation; intracellular localization | process: cell cycle regulation | protein binding: CDH1 (disrupted) | PMID 10339564; 16153703; 22179839; 23129444; 24216307; 27246979; 9889196
- K92 acetylation: PPHSHTLkGRRLVFD | function: intracellular localization | process: cell cycle regulation | PMID 19343071
- K105 acetylation: FDNQLTIkSPSKREL | function: intracellular localization | process: cell cycle regulation | PMID 19343071
- S106 phosphorylation: DNQLTIKsPSKRELA | function: protein stabilization; molecular association, regulation; intracellular localization | process: cell cycle regulation | protein binding: CDH1 (disrupted) | PMID 10339564; 16153703; 19343071; 22179839
- K109 acetylation: LTIKSPSkRELAKVH | function: intracellular localization | process: cell cycle regulation | PMID 19343071

Protein type: Cell cycle regulation
UniProt: Q99741
